Tenascin-R complex
Organism: Homo sapiens
Complex Portal accession: CPX-1019
Also called: Restrictin complex; Janusin complex; J1-160 complex; J1-180 complex; J1-160/J1-180 complex; J1-160/180 complex
Assembly: Homotrimer

A matricellular glycoprotein complex of the extracellular matrix (ECM), and in particularly of the perineuronal net, where it assembles complexes of ECM proteins, glycosaminoglycans and proteoglycans. Almost exclusively expressed by and located on oligodendrocyte and myelin in the central nervous system. Also appears transiently on Schwann cells during peripheral nerve development and at differentiated nodes of Ranvier. Not expressed by astrocytes or fibroblasts but may regulate their adhesion properties. Expression is low in embryos and increases with progression to adulthood but decreases with individual cell differentiation. Regulated by various growth factors and lectins. Regulates cell adhesion, migration and differentiation and neurite outgrowth through domain-specific interactions depending on cell type and developmental context. Positively regulates cell adhesion and differentiation by binding surface sulfatides on O4+ oligodendrocytes. Negatively regulates fibronectin- and integrin-mediated neurite outgrowth and cell adhesion by interacting with contactin-1 (CNTN1/F3, Q12860) or fibronectin FN1 (P02751) itself or by binding cell-surface chondroitin sulfate glycosaminoglycans or gangliosides of oligodendrocyte or their precursors. Oligomerisation negatively affects its inhibitory role on cell adhesion and neural outgrowth. Regulates cell plasticity by regulating secretion of growth factor and cytokines. Induces the generation of GABAergic neurons. Involved in synapse formation.

Properties: Forms homodimer and homotrimers (more commonly) and homooligomers in the presence of divalent metal ions. Subunits are disulphide-linked to each other within their N-terminal domains. TN-R undergoes extensive post-translational modification with three distinct sulfated oligosaccharide structures: HNK-1 (GlcUA-3-SO4), O-linked chondroitin sulfate glycosaminoglycans, and GalNAc-4-SO4. Occurs in 2 distinct molecular weight variants: 160 kDa and 180 kDa.

Gene Ontology: tenascin complex (GO:0090733); perineuronal net (GO:0072534); regulation of cell adhesion (GO:0030155); chondroitin sulfate proteoglycan binding (GO:0035373); glycolipid binding (GO:0051861); ganglioside binding (GO:0035594); regulation of cell migration (GO:0030334); negative regulation of neuron projection development (GO:0010977); regulation of cell differentiation (GO:0045595); extracellular matrix structural constituent (GO:0005201); extracellular matrix (GO:0031012)

Components:
1. TNR (Tenascin-R, UniProt Q92752), 3 copies

Reactome: R-HSA-2681753
Evidence: biological system reconstruction evidence based on inference from background scientific knowledge used in manual assertion (ECO:0005547)
References: PMID 10748320, PMID 25131780, PMID 22634605, PMID 25793574